Caption: Schematic representation of the proposed connections between senescence, hypertension, atherosclerosis, and endothelial dysfunction. Normal aging and deleterious stimuli induce senescence in endothelial cells (ECs), vascular smooth muscle cells (VSMCs), and foam cells. Accumulation of these senescent cells favors a pro-inflammatory state of the vascular bed through the senescence-associated secretory pathway (SASP). In turn, the SASP promotes pathological changes leading to the development of hypertension and atherosclerosis. In a feedback manner, hypertension and atherosclerosis induce more stressors to an already dysfunctional and senescent vessel wall. This vicious circle translates into endothelial dysfunction and, eventually, ischemic heart disease. Other causal pathways of endothelial dysfunction include hyperglycemia, insulin resistance, abnormal endothelial-to-mesenchymal transition (EndoMT), genetic predisposition and detrimental lifestyle habits such as smoking. ET-1, endothelin-1; MMP, matrix metalloproteases; NO, nitric-oxide; RAAS, renin–angiotensin–aldosterone system; ROS, reactive oxygen species.
Paper: Therapeutic Potential of Quercetin to Alleviate Endothelial Dysfunction in Age-Related Cardiovascular Diseases. Olina Dagher, et al. Front Cardiovasc Med. 2021;8:658400. PMC8042157, F1
Pathway figure: Therapeutic Potential of Quercetin to Alleviate Endothelial Dysfunction in Age-Related Cardiovascular Diseases
